A biochemical reaction

Equation
UDP-glucose + Cyanohydrin <=> Cyanoglycoside + UDP

Compounds
UDP (C00015, C9H14N2O12P2)
UDP-glucose (C00029, C15H24N2O17P2)
Cyanohydrin (C05712, C2HNOR2)
Cyanoglycoside (C05713, C8H11NO6R2)

Substrate-product pairs
UDP / UDP-glucose (RC00005)
Cyanohydrin / Cyanoglycoside (RC00262)

The reaction described above: UDPglucose:(S)-4-hydroxymandelonitrile beta-D-glucosyltransferase
KEGG reaction R04948

Enzymes
hydroxymandelonitrile glucosyltransferase (EC 2.4.1.178)
linamarin synthase (EC 2.4.1.63)
cyanohydrin beta-glucosyltransferase (EC 2.4.1.85)

Orthologs
cyanohydrin beta-glucosyltransferase (UGT85B1, K13030)
